Pathway figure: Dataset was analyzed with the IPA software (Ingenuity Systems®, www.ingeuity.com)
Paper: Bioinformatic Dissecting of TP53 Regulation Pathway Underlying Butyrate-induced Histone Modification in Epigenetic Regulation. Cong-Jun Li, et al. Genet Epigenet. 2014;6:1-7. PMC4251064, F2
Candidate Homo sapiens genes, from OCR of the figure and alias matching: TP73, TP63, HDAC1, SIN3A

Caption: Dataset was analyzed with the IPA software (Ingenuity Systems®, www.ingeuity.com). (A) Nine transcription factors involved in TP53 mechanistic pathways and the prediction of the regulatory functions in the dataset. The number under the gene’s name is the Log2 fold changes of gene expression induced by butyrate. (B) E2f transcription factor family in the TP53 mechanistic pathway.
